Ribonuclease 3 (rnc, UniProt P0A7Y0)

Organism: Escherichia coli K-12
Cofactors: Magnesium
EC: 3.1.26.3
Copies in the complex: 2

Function:
Digests double-stranded RNA formed within single-strand substrates, but not RNA-DNA hybrids. Involved in the processing of rRNA precursors, viral transcripts, some mRNAs and at least 1 tRNA (metY, a minor form of tRNA-init-Met). Cleaves the 30S primary rRNA transcript to yield the immediate precursors to the 16S and 23S rRNAs; cleavage can occur in assembled 30S, 50S and even 70S subunits and is influenced by the presence of ribosomal proteins. The E.coli enzyme does not cleave R.capsulatus rRNA precursor, although R.capsulatus will complement an E.coli disruption, showing substrate recognition is different. Removes the intervening sequences from Salmonella typhimurium rRNA precursor. Complements the pre-crRNA processing defect in an rnc deletion in S.pyogenes strain 370, although this E.coli strain does not have the corresponding CRISPR locus (strain TOP10) (PubMed:23535272).

Reactions it takes part in:
Ribonuclease 3 => Ribonuclease 3